Pathway figure: Differentially expressed genes related to PPAR signaling
Paper: Impact of Mango Bagasse and Peel Confectionery Rich in Dietary Fiber on Gut Microbiota, Metabolite Profiles, and Genetic Regulation in High-Fat-Diet-Fed Wistar Rats. Yuritzi Barbosa, et al. Nutrients. 2025 Dec;17(23). PMC12694227, F7
Automatic matches of the figure's words to Homo sapiens gene names (unchecked): PLTP, ME1, CYP7A1, LPL, MMP1, UCP1, ILK, UBC, ACP7, HMGCS1, FADS1

Caption: Differentially expressed genes related to PPAR signaling. (a) Differentially expressed genes associated with the PPAR signaling pathway; log2 fold change of (b) Cyp4a14 and Hmgcs1; (c) Cyp51; and (d) Fads1 across experimental contrasts
